Curated chemical-gene interactions, Comparative Toxicogenomics Database
Organism: Homo sapiens

The compound results in increased activity of protein:
- CASP3 (PMID 39956257)

Effects on cell and tissue processes:
- the compound results in increased apoptotic process, in Neurons, Cell Line, Tumor (PMID 39956257)
- the compound affects ATP metabolic process, in Neurons, Cell Line, Tumor, Intracellular Space (PMID 39956257)
- [the compound affects ATP metabolic process] which results in decreased abundance of Adenosine Triphosphate, in Neurons, Cell Line, Tumor, Intracellular Space (PMID 39956257)
- the compound results in increased autophagy, in Neurons, Cell Line, Tumor (PMID 39956257)
- 3-methyladenine promotes the reaction [the compound results in decreased cellular metabolic process], in Neurons, Cell Line, Tumor (PMID 39956257)
- 4-(2,4-difluorophenyl)-2-(1H-indol-3-yl)-4-oxobutanoic acid promotes the reaction [the compound results in decreased cellular metabolic process], in Neurons, Cell Line, Tumor (PMID 39956257)
- the compound results in decreased cellular metabolic process, in Neurons, Cell Line, Tumor (PMID 39956257)
- benzyloxycarbonyl-valyl-alanyl-aspartic acid promotes the reaction [the compound results in decreased cellular metabolic process], in Neurons, Cell Line, Tumor (PMID 39956257)
- calpain inhibitor 2 promotes the reaction [the compound results in decreased cellular metabolic process], in Neurons, Cell Line, Tumor (PMID 39956257)
- Cyclosporine promotes the reaction [the compound results in decreased cellular metabolic process], in Neurons, Cell Line, Tumor (PMID 39956257)
- necrostatin-1 promotes the reaction [the compound results in decreased cellular metabolic process], in Neurons, Cell Line, Tumor (PMID 39956257)
- the compound affects glutathione metabolic process, in Neurons, Cell Line, Tumor, Intracellular Space (PMID 39956257)
- [the compound affects glutathione metabolic process] which results in increased abundance of Glutathione, in Neurons, Cell Line, Tumor, Intracellular Space (PMID 39956257)
- [the compound affects regulation of mitochondrial membrane potential] which results in increased mitochondrial depolarization, in Neurons, Cell Line, Tumor, Mitochondria (PMID 39956257)
- the compound results in increased mitochondrial depolarization, in Neurons, Cell Line, Tumor, Mitochondria (PMID 39956257)
- the compound results in increased necrotic cell death, in Neurons, Cell Line, Tumor (PMID 39956257)
- the compound affects regulation of mitochondrial membrane potential, in Neurons, Cell Line, Tumor, Mitochondria (PMID 39956257)

Compound: 4-iodo-2,5-dimethoxy-beta-phenethylamine (MeSH C521995)
